Organism: Mus musculus
Source: miRTarBase
Content: experimentally tested microRNA to target interactions; genes are those of the organism named

Repressed targets with strong evidence (1):
- Tab2 (TGF-beta activated kinase 1/MAP3K7 binding protein 2): Luciferase reporter assay, Western blotting, qRT-PCR, Immunoprecipitaion (IP), Immunofluorescence (site UGAACACUGAAGCAACCUCAGACAUCUCUUUAU); PMID 37773169

Weak evidence from HITS-CLIP, PMID 21258322 (4):
- Dffb (DNA fragmentation factor, beta subunit)
- Epha4 (Eph receptor A4)
- Sox7 (SRY (sex determining region Y)-box 7)
- Srrm4 (serine/arginine repetitive matrix 4)

Weak evidence from HITS-CLIP, PMID 23142080 (2):
- Ago1 (argonaute RISC catalytic subunit 1)
- Hif1an (hypoxia-inducible factor 1, alpha subunit inhibitor)

Weak evidence from HITS-CLIP, PMID 23597149 (1):
Psd3

Weak evidence from HITS-CLIP, PMID 25083871 (3):
Myt1l Sgo1 Tet1

microRNA: mmu-miR-672-5p
